Relations of Homo sapiens BRAT1 in Comparative Toxicogenomics Database, through Pathway Commons

BRAT1 is affected by 2,2',4,4'-Tetrabromodiphenyl ether [PMID 31675489]; 2,4,6-tribromophenol [PMID 31675489]; 2,4-dibromophenyl 2,4,6-tribromophenyl ether [PMID 31675489]; 3,3',5,5'-tetrabromobisphenol A [PMID 31675489]; Copper [PMID 20971185]; Enterolactone [PMID 19167446]; FR900359 [PMID 37730182]; aristolochic acid A [PMID 33212167]; benzo[a]pyrene [PMID 27901495]; bisphenol A [PMID 31601247, 31675489]; bisphenol F [PMID 31601247]; cisplatin [PMID 27392435]; copper(II) sulfate [PMID 19549813]; coumarin [PMID 35688186]; coumestrol [PMID 19167446]; decabromodiphenyl ether [PMID 31675489]; disodium selenite [PMID 18175754]; doxorubicin [PMID 29803840]; fulvestrant [PMID 31601247]; ivermectin [PMID 32959892]; ozone [PMID 35430440]; sodium arsenite [PMID 34032870]; temozolomide [PMID 31758290]; urethane [PMID 28818685]; valproic acid [PMID 29154799].